Pathway: L-tryptophan biosynthesis
Organism: Alkalilimnicola ehrlichii (strain ATCC BAA-1101 / DSM 17681 / MLHE-1)

Class: Amino-acid biosynthesis

Sub-pathway: L-tryptophan from chorismate
Step 2 of 5: Anthranilate phosphoribosyltransferase, gene trpD (Mlg_2248), UniProt Q0A6E7, EC 2.4.2.18
  N-(5-phospho-beta-D-ribosyl)anthranilate + diphosphate = 5-phospho-alpha-D-ribose 1-diphosphate + anthranilate [RHEA:11768]
  Cofactors: Mg(2+)
  Function: Catalyzes the transfer of the phosphoribosyl group of 5-phosphorylribose-1-pyrophosphate (PRPP) to anthranilate to yield N-(5'-phosphoribosyl)-anthranilate (PRA).
  Evidence for the pathway: by sequence model
Step 5 of 5: Tryptophan synthase alpha chain, gene trpA (Mlg_1237), UniProt Q0A9A1, EC 4.2.1.20
  (1S,2R)-1-C-(indol-3-yl)glycerol 3-phosphate + L-serine = D-glyceraldehyde 3-phosphate + L-tryptophan + H2O [RHEA:10532]
  Function: The alpha subunit is responsible for the aldol cleavage of indoleglycerol phosphate to indole and glyceraldehyde 3-phosphate.
  Evidence for the pathway: by sequence model
